MNXR196118: 3-hydroxy-5-methylhex-4-enoyl-CoA hydro-lyase

Reaction: (2E)-5-Methylhexa-2,4-dienoyl-CoA + 4 H(+) + H2O = 3-Hydroxy-5-methylhex-4-enoyl-CoA
Mass and charge balanced.
EC numbers: 4.2.1.-; 4.2.1.17 (enoyl-CoA hydratase)

The same reaction in each source database:
- ModelSEED rxn07882 (3-hydroxy-5-methylhex-4-enoyl-CoA hydro-lyase; (2E)-5-methylhexa-2,4-dienoyl-CoA hydratase; R08093): H2O + (2E)-5-Methylhexa-2,4-dienoyl-CoA = 3-Hydroxy-5-methylhex-4-enoyl-CoA
